Systematic Bioinformatics Workflow With Meta-Analytics Identified Potential Pathogenic Factors of Alzheimer’s Disease
A Systematic Bioinformatics Workflow With Meta-Analytics Identified Potential Pathogenic Factors of Alzheimer’s Disease. Sze Chung Yuen, et al. Front Neurosci. 2020;14:209. PMC7083177, F5

The AD-related biological pathways from the subgroup cerebral cortex, (A) the top 10 statistically significant pathways from enrichment analysis result; (B) Proteasome; (C) Retrograde endocannabinoid signaling; (D) MAPK signaling pathway; (E) Dopaminergic synapse; and (F) Insulin signaling pathways. The red and green represent upregulation and downregulation, respectively.
